Curated chemical-gene interactions, Comparative Toxicogenomics Database
Organism: Canis lupus familiaris

Effects on cell and tissue processes:
- the compound affects regulation of blood pressure, in Cardiovascular System (PMID 6193369)
- the compound affects regulation of heart rate, in Cardiovascular System (PMID 6193369)

Compound: Acebutolol (MeSH D000070)
